A compound

[Properties]
Formula: C20H28O2
Exact mass: 300.2089
Mol weight: 300.43

Name of this compound: 17beta-Hydroxy-7alpha-methylandrost-1,4-diene-3-one
KEGG compound C15307
Also called: 1-Dehydro-7alpha-methyltestosterone

[Cross-references]
PubChem: 17396304
NIKKAJI: J2.793.773J
